EC 5.2.1.1: maleate isomerase (BRENDA)
BRENDA pathways: citric acid cycle
KEGG pathways: Butanoate metabolism; Microbial metabolism in diverse environments; Nicotinate and nicotinamide metabolism
MetaCyc pathways: nicotinate degradation I; nicotinate degradation II; nicotine degradation II (pyrrolidine pathway); nicotine degradation III (VPP pathway); picolinate degradation

Kimura, T.; Kawabata, Y.; Sato, E. Enzymatic production of L-malate from maleate by Alcaligenes sp. (1986), Agric. Biol. Chem., 50, 89-94.
Organisms: Alcaligenes sp., Alcaligenes sp. T501
Protein: T501 [Alcaligenes sp., Alcaligenes sp. T501]
Natural substrates and products: constitutive enzyme [Alcaligenes sp., Alcaligenes sp. T501]
Substrates and products: Maleate -> Fumarate [Alcaligenes sp., Alcaligenes sp. T501]
Activators (+): 2-mercaptoethanol (enhances activity) [Alcaligenes sp.]

Seltzer, S. cis-trans Isomerization (1972), The Enzymes, 3rd Ed. (Boyer, P. D. , ed. ), 6, 381-406.
Organisms: Alcaligenes faecalis, Pseudomonas fluorescens, Pseudomonas sp.
Natural substrates and products: malonate and ketomalonate are more effective than maleate in inducing isomerase synthesis [Alcaligenes faecalis]
Substrates and products: Maleate -> Fumarate [Alcaligenes faecalis, Pseudomonas fluorescens, Pseudomonas sp.]
Metals and ions: CO2 (increases activity by 20-30%) [Alcaligenes faecalis]; Fe2+ (increases activity by 20-30%) [Alcaligenes faecalis]; Mn2+ (increases activity by 20-30%) [Alcaligenes faecalis]
Activators (+): mercaptans [Pseudomonas fluorescens]; mercaptans (required for activity) [Pseudomonas sp.]
Inhibitors (-): Bromoacetate [Pseudomonas fluorescens, Pseudomonas sp.]; cyanide (1 mM, weak inhibition) [Alcaligenes faecalis]; deoxycholate [Pseudomonas sp.]; EDTA [Alcaligenes faecalis]; EDTA (0.1 mM, 20% inhibition) [Pseudomonas sp.]; Fe2+ [Alcaligenes faecalis]; Hg2+ [Alcaligenes faecalis]; iodoacetate [Alcaligenes faecalis]; iodoacetate (0.01 mM, complete inhibition) [Pseudomonas sp.]; N-bromosuccinimide (1 mM, weak inhibition) [Alcaligenes faecalis]; NaCN (0.6 mM, 20% inhibition) [Pseudomonas sp.]; NaF (0.6-3 mM, 18-45% inhibition) [Pseudomonas sp.]; p-Substituted mercuribenzoate [Alcaligenes faecalis]; p-Substituted mercuribenzoate (0.01 mM, complete inhibition) [Pseudomonas sp.]; Semicarbazide (1 mM, weak inhibition) [Alcaligenes faecalis]; Sodium periodate [Alcaligenes faecalis]
KM: 0.3 mM for Maleate [Pseudomonas sp.]; 2.8 mM for Maleate [Alcaligenes faecalis]
Molecular weight: 74000 Da (sedimentation velocity experiments) [Pseudomonas fluorescens, Pseudomonas sp.]; 100000 Da (gel filtration, sedimentation velocity studies) [Alcaligenes faecalis]
pH optimum: 8.3 [Alcaligenes faecalis]; 8.4 [Pseudomonas fluorescens, Pseudomonas sp.]
pH range: 6.7-9.4 [Pseudomonas fluorescens]; 6.7-9.4 (about 50% of maximal activity at pH 6.7 and pH 9.4) [Pseudomonas sp.]; 6.8-9.3 (about 50% of maximal activity at pH 6.8 and 9.3) [Alcaligenes faecalis]
pH stability: 5-7 (30°C, rapid loss of activity below pH 5 and above pH 7) [Alcaligenes faecalis]; 6 (0°C-25°C, maximal stability in presence of small quantities of dithiothreitol) [Alcaligenes faecalis]
Thermal stability: 25 °C (pH 6, maximal stability in presence of small quantities of dithiothreitol) [Alcaligenes faecalis]
Stability: crystallization can be accompanied by a 50% loss in activity [Pseudomonas sp.]

Takamura, T.; Ozawa, H.; Soejima, M. Studies on the induced synthesis of maleate cis-trans isomerase by malonate. Part IV. Catabolite repression and its reversal of maleate cis-trans isomerase (1970), Agric. Biol. Chem., 34, 1501-1510.
Organisms: Alcaligenes faecalis, Alcaligenes faecalis IB-14
Protein: IB-14 [Alcaligenes faecalis, Alcaligenes faecalis IB-14]
Natural substrates and products: enzyme is induced by malonate favorably in a poor medium whereas it is repressed in a rich medium by carbon sources such as intermediates of the tricarboxylic acid cycle, catabolite repression is reversed by minimizing the functioning of the tricarboxylic acid cycle [Alcaligenes faecalis, Alcaligenes faecalis IB-14]
Substrates and products: Maleate -> Fumarate [Alcaligenes faecalis, Alcaligenes faecalis IB-14]

Takamura, Y.; Takamura, T.; Soejima, M.; Uemura, T. Studies on the induced synthesis of maleate cis-trans isomerase by malonate. Part III. Purification and properties of maleate cis-trans isomerase induced by malonate (1969), Agric. Biol. Chem., 33, 718-728.
Organisms: Alcaligenes faecalis
Substrates and products: Maleate -> Fumarate (reverse reaction is not observed)
Inhibitors (-): Cu2+; cyanide (KCN, 1 mM, 20% inhibition); EDTA (1 mM, 7% inhibition); Hg2+; iodoacetate (1 mM 73% inhibition); PCMB (0.1 mM, complete inhibition; inhibition is overcome by the addition of sulfhydryl compounds); Sodium periodate (1 mM, complete inhibition)
KM: 2.8 mM for Maleate
pH optimum: 8.3
pH range: 7-9.3 (pH 7: about 60% of maximal activity, pH 9.3: about 40% of maximal activity)
pH stability: 5-7 (stable over this range in presence of dithiothreitol for a few weeks. In absence of dithiothreitol the activity is markedly decreased, especially in the alkaline region); 6 (most stable in acetate buffer at this pH)
Thermal stability: 30 °C (15 min, stable below); 40 °C (15 min, about 25% loss of activity); 50 °C (15 min, complete loss of activity)

Scher, W.; Jacoby, W.B. Maleate isomerase (1969), J. Biol. Chem., 244, 1878-1882.
Organisms: Pseudomonas fluorescens
Substrates and products: Maleate -> Fumarate (reverse reaction is not observed)
Activators (+): mercaptans (required)
Inhibitors (-): Bromoacetate
kcat: 30 s-1 for Maleate
Specific activity: 24.4 µmol/min/mg
Molecular weight: 74000 Da (sedimentation velocity experiments)
pH optimum: 8.4
pH range: 6.7-9.4
Storage: -20°C, overnight, 10% loss of activity; 4°C, 20% glycerol, 10 mM thioglycerol, 3 months, 70% loss of activity

Takamura, Y.; Nakatani, T.; Soejima, M.; Aoyama, T. Studies on the induced synthesis of maleate cis-trans isomerase by malonate. Part II. The induction by malonate analogues and the repression by various carbon sources (1968), Agric. Biol. Chem., 32, 88-93.
Organisms: Alcaligenes faecalis, Alcaligenes faecalis IB-14
Protein: IB-14 [Alcaligenes faecalis, Alcaligenes faecalis IB-14]
Natural substrates and products: induction by tartronate, ketomalonate and ethylmalonate. Repression by oxalacetate or DL-malate [Alcaligenes faecalis, Alcaligenes faecalis IB-14]
Substrates and products: Maleate -> Fumarate [Alcaligenes faecalis, Alcaligenes faecalis IB-14]

Hatakeyama, K.; Asai, Y.; Uchida, Y.; Kobayashi, M.; Terasawa, M.; Yukawa, H. Gene cloning and characterization of maleate cis-trans-isomerase from Alcaligenes faecalis (1997), Biochem. Biophys. Res. Commun., 239, 74-79.
Organisms: Alcaligenes faecalis
Substrates and products: Maleate -> Fumarate (r, reverse reaction is quite weak)
Activators (+): 2-mercaptoethanol; dithiothreitol (activates)
Inhibitors (-): H2O2; iodoacetamide; N-Chlorosuccinimide; p-chloromercuriphenylsulfonate
KM: 0.04 mM for Maleate
kcat: 36.7 s-1 for Maleate
Subunits: dimer (2 * 28000, SDS-PAGE); dimer (2 * 27971, calculation from nucleotide sequence)
Molecular weight: 27971 Da (2 * 27971, calculation from nucleotide sequence); 28000 Da (2 * 28000, SDS-PAGE); 60000 Da (gel filtration)
pH optimum: 8
pH range: 6.5-9.3 (about 50% of maximal activity at pH 6.5 and at pH 9.3); 7-9 (more than 75% of maximal activity at pH 7.0 and pH 9.0)
Temperature optimum: 42-45 °C
Temperature range: 35-50 °C (about 50% of maximal activity at 35°C and 50°C)

Hatakeyama, K.; Goto, M.; Kobayashi, M.; Terasawa, M.; Yukawa, H. Analysis of oxidation sensitivity of maleate cis-trans isomerase from Serratia marcescens (2000), Biosci. Biotechnol. Biochem., 64, 1477-1485.
Organisms: Alcaligenes faecalis, Geobacillus stearothermophilus, Serratia marcescens, Serratia marcescens IFO3736
Protein: IFO3736 [Serratia marcescens, Serratia marcescens IFO3736]
Substrates and products: Maleate -> Fumarate [Alcaligenes faecalis, Geobacillus stearothermophilus, Serratia marcescens, Serratia marcescens IFO3736]
Inhibitors (-): H2O2 (1 mM, complete inhibition, Met201 is one of the targeted sites for the inactivation by chemical oxidation) [Serratia marcescens]; iodoacetamide (1 mM, 72% inhibition) [Serratia marcescens]; N-bromosuccinimide (1 mM, complete inhibition) [Serratia marcescens]; N-Chlorosuccinimide (1 mM, complete inhibition) [Serratia marcescens]; p-toluenesulfonchloramide (1 mM, complete inhibition) [Serratia marcescens]; PCMB (0.1 mM, complete inhibition) [Serratia marcescens]
Specific activity: 20 µmol/min/mg [Serratia marcescens]
Variants: M138C (mutant enzyme shows 90% of the activity of the wild-type enzyme) [Serratia marcescens]; M18C (mutant enzyme shows 30% of the activity of the wild-type enzyme) [Serratia marcescens]; M201C (mutant enzyme shows 90% of the activity of the wild-type enzyme) [Serratia marcescens]; M46C (mutant enzyme shows 30% of the activity of the wild-type enzyme) [Serratia marcescens]; M57C (mutant enzyme shows 40% of the activity of the wild-type enzyme) [Serratia marcescens]; M85C (mutant enzyme shows 90% of the activity of the wild-type enzyme) [Serratia marcescens]
Subunits: x * 28000, SDS-PAGE [Serratia marcescens]; x * 26950, calculation from nucleotide sequence [Serratia marcescens]
Molecular weight: 26950 Da (x * 26950, calculation from nucleotide sequence) [Serratia marcescens]; 28000 Da (x * 28000, SDS-PAGE) [Serratia marcescens]
Temperature optimum: 45 °C [Alcaligenes faecalis, Serratia marcescens]
Temperature range: 30-70 °C (increase of activity from 30°C to 70°C) [Geobacillus stearothermophilus]; 30-60 °C (30°C: about 60% of maximal activity, 60°C: about 40% of maximal activity) [Alcaligenes faecalis]; 30-60 °C (30°C: about 70% of maximal activity, 60°C: about 70% of maximal activity) [Serratia marcescens]
Thermal stability: 40 °C (30 min, stable) [Alcaligenes faecalis]; 45 °C (30 min, about 10% loss of activity) [Alcaligenes faecalis]; 50 °C (30 min, about 45% loss of activity) [Alcaligenes faecalis]; 53 °C (30 min, complete inactivation) [Alcaligenes faecalis]; 57 °C (30 min, stable below) [Geobacillus stearothermophilus]; 60 °C (30 min, about 25% loss of activity) [Geobacillus stearothermophilus]; 60 °C (30 min, retains almost 60% of the initial activity) [Serratia marcescens]
Cloning: expression in Escherichia coli [Serratia marcescens]
Names used: MaiA [Serratia marcescens]

Fisch, F.; Fleites, C.M.; Delenne, M.; Baudendistel, N.; Hauer, B.; Turkenburg, J.P.; Hart, S.; Bruce, N.C.; Grogan, G. A covalent succinylcysteine-like intermediate in the enzyme-catalyzed transformation of maleate to fumarate by maleate isomerase (2010), J. Am. Chem. Soc., 132, 11455-11457.
Organisms: Nocardia farcinica, Nocardia farcinica IFM 10152
Protein: maiA (Q5YXQ1) [Nocardia farcinica, Nocardia farcinica IFM 10152]
Substrates and products: Maleate => Fumarate [Nocardia farcinica, Nocardia farcinica IFM 10152]
Inhibitors (-): bromomaleate (weak inhibitor) [Nocardia farcinica]
Ki: 0.001 mM for bromomaleate (pH 7.5, temperature not specified in the publication) [Nocardia farcinica]
KM: 0.00053 mM for Maleate (mutant enzyme Y133F, at pH 7.5, temperature not specified in the publication) [Nocardia farcinica]; 0.0037 mM for Maleate (mutant enzyme C76S, at pH 7.5, temperature not specified in the publication) [Nocardia farcinica]; 0.0046 mM for Maleate (wild type enzyme, at pH 7.5, temperature not specified in the publication) [Nocardia farcinica]; 0.007 mM for Maleate (mutant enzyme C194S, at pH 7.5, temperature not specified in the publication) [Nocardia farcinica]
kcat: 0.00035 s-1 for Maleate (mutant enzyme C194S, at pH 7.5, temperature not specified in the publication) [Nocardia farcinica]; 0.0019 s-1 for Maleate (mutant enzyme C76S, at pH 7.5, temperature not specified in the publication) [Nocardia farcinica]; 0.32 s-1 for Maleate (mutant enzyme Y133F, at pH 7.5, temperature not specified in the publication) [Nocardia farcinica]; 2.8 s-1 for Maleate (wild type enzyme, at pH 7.5, temperature not specified in the publication) [Nocardia farcinica]
kcat/KM: 0.05 mM-1 s-1 for Maleate (mutant enzyme C194S, at pH 7.5, temperature not specified in the publication) [Nocardia farcinica]; 0.513 mM-1 s-1 for Maleate (mutant enzyme C76S, at pH 7.5, temperature not specified in the publication) [Nocardia farcinica]; 600 mM-1 s-1 for Maleate (mutant enzyme Y133F, at pH 7.5, temperature not specified in the publication) [Nocardia farcinica]; 610 mM-1 s-1 for Maleate (wild type enzyme, at pH 7.5, temperature not specified in the publication) [Nocardia farcinica]
Variants: C194A (inactive) [Nocardia farcinica]; C194S (the mutant displays more than 1000fold reduced turnover compared to the wild type enzyme) [Nocardia farcinica]; C76S (the mutant displays more than 1000fold reduced turnover compared to the wild type enzyme) [Nocardia farcinica]; Y133F (the mutant shows decreased turnover and Km, but about wild type catalytic efficiency) [Nocardia farcinica]
Subunits: dimer (dynamic light scattering) [Nocardia farcinica]
pH optimum: 7.5 [Nocardia farcinica]
Temperature optimum: 7.5 °C [Nocardia farcinica]
Crystal structure: im complex with maleate [Nocardia farcinica]

Liu, X.; Zhao, Q.; Ren, J.; Dong, W.; Wu, Q.; Zhu, D. N-terminal truncation of a maleate cis-trans isomerase from Rhodococcus jostii RHA1 results in a highly active enzyme for the biocatalytic production of fumaric acid (2013), J. Mol. Catal. B, 93, 44-50.
Organisms: Rhodococcus jostii
Protein: Q0SJH2 (gene ro00478)
Natural substrates and products: Maleate; comment, then products: whole cells of recombinant Escherichia coli expressing enzyme mutant MaiR-D48 catalyze the isomerization of maleic acid to fumaric acid at 1 M substrate concentration Fumarate
Substrates and products: Maleate <=> Fumarate; Maleate whole cells of recombinant Escherichia coli expressing enzyme mutant MaiR-D48 catalyze the isomerization of maleic acid to fumaric acid at 1 M substrate concentration; products: Fumarate
Variants: generation of three catalytically active mutants MaiR-D41/42-304AA, MaiR-D48/49-304AA and MaiR-D52/53-304AA without the hydrophilic and hydrophobic clusters
Temperature optimum: 40 recombinant mutant MaiR-D48/49-304AA
Oxidation stability: enzyme mutant MaiR-D48 shows high oxidative stability
Cloning: gene ro00478, recombinant expression of wild-type and mutants in Escherichia coli Rosetta2 (DE3) pLysS
Purification: recombinant mutant MaiR-D48/49-304AA 2.7fold from Escherichia coli strain Rosetta 2 (DE3) by ammonium sulfate fractionation, anion exchange chromatography, ultratfiltration, and gel filtration
Application: synthesis whole cells of Escherichia coli expressing the enzyme mutant MaiR-D48 catalyze the isomerization of maleic acid to fumaric acid at 1 M substrate concentration showing its potential for industrial use
Names used: maleate cis-trans isomerase
KM (mM): 0.1496 Maleate pH 8.0, 40°C, recombinant enzyme mutant MaiR-D48/49-304AA
Specific activity (µmol/min/mg): 106.8 purified enzyme mutant MaiR-D48/49-304AA, pH 8.0, 40°C
Temperature Range [°C]: 25 60 activity range, recombinant mutant MaiR-D48/49-304AA
Temperature Stability [°C]: 40 purified recombinant mutant MaiR-D48/49-304AA, 30 min, completely stable; 55 60 purified recombinant mutant MaiR-D48/49-304AA, 30 min, over 95% activity at 55°C and about 50% activity at 60°C remaining
kcat (1/s): 96.7 Maleate pH 8.0, 40°C, recombinant enzyme mutant MaiR-D48/49-304AA
pH Optimum: 8 recombinant mutant MaiR-D48/49-304AA
pH Range: 6 9 activity range, recombinant mutant MaiR-D48/49-304AA
kcat/KM (1/mM/s): 650 Maleate pH 8.0, 40°C, recombinant enzyme mutant MaiR-D48/49-304AA

Chen, D.; Tang, H.; Lv, Y.; Zhang, Z.; Shen, K.; Lin, K.; Zhao, Y.L.; Wu, G.; Xu, P. Structural and computational studies of the maleate isomerase from Pseudomonas putida S16 reveal a breathing motion wrapping the substrate inside (2013), Mol. Microbiol., 87, 1237-1244.
Organisms: Pseudomonas putida, Pseudomonas putida S16
Protein: maiA (F8G0M3) [Pseudomonas putida, Pseudomonas putida S16]
Natural substrates and products: Maleate <=> Fumarate [Pseudomonas putida, Pseudomonas putida S16]
Substrates and products: Maleate <=> Fumarate (Asn17 and Asn169 play critical roles in recognizing maleate) [Pseudomonas putida, Pseudomonas putida S16]
Function: metabolism (maleate isomerase catalyses the last step in nicotine degradation, the cis-trans isomerization of maleate to fumarate) [Pseudomonas putida]; residues C84 and C200 are essential for catalysis, active site structure, overview. The beta2-alpha2 loop and the beta6-alpha7 loop of Pp-Iso have a breathing motion revealed by the molecular dynamics simulation [Pseudomonas putida]
Variants: C200A (site-directed mutagenesis, the mutant shows highly reduced activity compared to the wild-type enzyme, substrate-binding structure: maleate can be found to exist inside a cavity of the enzyme, totally surrounded by the protein) [Pseudomonas putida]; C84A (site-directed mutagenesis, the mutant shows highly reduced activity compared to the wild-type enzyme) [Pseudomonas putida]
pH optimum: 8.4 (assay at) [Pseudomonas putida]
Temperature optimum: 30 °C (assay at) [Pseudomonas putida]
Crystal structure: purified recombinant wild-type alone, and mutant enzyme C200A in complex with substrate maleate, hanging-drop vapour-diffusion method, mixing of 15-20 mg/ml protein in 25 mM Tris-HCl, pH 8.0, 150 mM NaCl, and 2 mM DTT, with a reservoir solution containing 25% w/v PEG3,350 and 0.1 M Tris, pH 8.5, for the substrate-enzyme mutant complex, and 1.4 M (NH4)2SO4, 120 mM NaCl, and 0.1 M HEPES, pH 7.5, for the free wild-type enzyme, 14°C, X-ray diffraction structure determination and analysis at 2.95 A and 2.10 A resolution, respectively [Pseudomonas putida]
Cloning: overexpression of N- and C-terminally His-tagged wild-type and mutant enzymes in Escherichia coli strain BL21(DE3) [Pseudomonas putida]
Purification: recombinant N- and C-terminally His-tagged wild-type and mutant enzymes from Escherichia coli strain BL21(DE3) by nickel affinity chromatography and gel filtration [Pseudomonas putida]
Names used: Pp-Iso [Pseudomonas putida]

Dokainish, H.M.; Ion, B.F.; Gauld, J.W. Computational investigations on the catalytic mechanism of maleate isomerase the role of the active site cysteine residues (2014), Phys. Chem. Chem. Phys., 16, 12462-12474 .
Organisms: Nocardia farcinica, Nocardia farcinica IFM 10152
Protein: maiA (Q5YXQ1) [Nocardia farcinica, Nocardia farcinica IFM 10152]
Substrates and products: residue Cys194, upon activation via the substrate, acts as a nucleophile and Cys76 acts as an acid/base catalyst, forming a succinyl-Cys intermediate in a concerted fashion. The mechanism proceeds via multiple steps by substrate rotation around C2-C3 with the assistance of the now negatively charged Cys76, leading to the formation of fumarate [Nocardia farcinica, Nocardia farcinica IFM 10152]
Names used: MaiA [Nocardia farcinica]